Reaction: H2O + O2 + L-Adrenaline <-> H2O2 + Methylamine + 3,4-Dihydroxymandelaldehyde (SABIO-RK)
Pathways: Metabolic pathways; Tyrosine metabolism
KEGG Reaction: R02919